Pathway figure: TGFB Modulated Pathways in Colorectal Cancer: New Potential Therapeutic Opportunities
Paper: TGF-β Modulated Pathways in Colorectal Cancer: New Potential Therapeutic Opportunities. Morena Fasano, et al. Int J Mol Sci. 2024 Jul;25(13). PMC11242595, F1
Candidate Homo sapiens genes, from OCR of the figure and alias matching: SMAD1, SMAD4, SMAD5, SMAD6, SMAD7, SMAD9, SMAD2, SMAD3, TGFB1, TGFB2, TGFB3, BMP1, BMP2, BMP3, BMP4, BMP5, BMP6, BMP7, BMP8A, BMP8B, BMP10, BMP15, GDF1, GDF2, GDF3, GDF5, GDF6, GDF7, MAPK1, MAPK3, MAPK11, MAPK12, MAPK13, MAPK14, MAPK8, MAPK9, MAPK10, PIK3CA, PIK3CB, PIK3CD, PIK3CG, PIK3R3, PIK3R4, PIK3R5, PIK3R6, PIK3R1, PIK3R2, AKT1, AKT2, AKT3, ZHX2, ARAF, BRAF, RAF1, ROCK1, ROCK2, RHO, RHOD, RHOA, RHOB, RHOC, JAK1, JAK2, JAK3, TYK2, SOAT1, STAT1, STAT2, STAT3, STAT4, STAT6, STAT5A, STAT5B, MAP2K7, MAP2K1, MAP2K2, PDK1, PDPK1, EPHB2

Caption: A schematic representation of the TGF-β signaling pathway illustrates its key components and interactions in both canonical and non-canonical pathways
